Pathway: Secondary metabolite biosynthesis
Organism: Kitagawia praeruptora (Peucedanum praeruptorum)

Class: Secondary metabolite biosynthesis

Member: Bergaptol O-methyltransferase, gene BMT, UniProt A0A166U5H3, EC 2.1.1.69
  bergaptol + S-adenosyl-L-methionine => bergapten + S-adenosyl-L-homocysteine [RHEA:11808] PMID:27252733, PMID:30934718, PMID:31666994
  Location: Cytoplasm
  Function: O-methyltransferase involved in the biosynthesis of furocoumarins natural products such as bergapten, a photosensitizer used for medical purpose such as treating psoriasis and vitiligo or facilitating resistance to microbial infection and other stresses (PubMed:27252733, PubMed:30934718, PubMed:31666994). Catalyzes specifically the methylation of bergaptol (PubMed:27252733, PubMed:30934718, PubMed:31666994). Not active on xanthotol, isoscopoletin, scopoletin and esculetin (PubMed:27252733, PubMed:30934718).
  Evidence for the pathway: experimental (PMID:27252733, PMID:30934718, PMID:31666994)
Member: Esculetin O-methyltransferase, gene COMT-S, UniProt A0A4P8DY91, EC 2.1.1.-, 2.1.1.69, 2.1.1.70
  bergaptol + S-adenosyl-L-methionine => bergapten + S-adenosyl-L-homocysteine [RHEA:11808] PMID:30934718
  xanthotoxol + S-adenosyl-L-methionine => xanthotoxin + S-adenosyl-L-homocysteine + H(+) [RHEA:17901] PMID:30934718
  esculetin + S-adenosyl-L-methionine => isoscopoletin + S-adenosyl-L-homocysteine + H(+) [RHEA:68944] PMID:30934718
  esculetin + S-adenosyl-L-methionine => scopoletin + S-adenosyl-L-homocysteine + H(+) [RHEA:68948] PMID:30934718
  Regulation: Inhibited by zinc Zn(2+), copper Cu(2+) and silver Ag(+) ions.
  Function: O-methyltransferase involved in the biosynthesis of methoxylated coumarins natural products such as isoscopoletin, scopoletin, xanthotoxin and bergapten, photosensitizers used for medical purpose such as treating psoriasis and vitiligo or facilitating resistance to microbial infection and other stresses (PubMed:30934718). Catalyzes the methylation of esculetin, bergaptol and xanthotoxol, but seems inactive on scopoletin and isoscopoletin (PubMed:30934718).
  Evidence for the pathway: experimental (PMID:30934718)
